WAC
Organism: Homo sapiens
Identifier: Q9BTA9
Protein name: WW domain-containing adapter protein with coiled-coil

Regulation collected from pathway and interaction resources:
1. CDK1 (Cyclin-dependent kinase 1) activates WAC [PhosphoSite, SIGNOR, iPTMnet; PMID 30021153]
2. Phosphorylation at Thr244 by CDK1 [PhosphoSite, SIGNOR; PMID 30021153]
3. Phosphorylation at Thr457 by CDK1 [PhosphoSite, SIGNOR; PMID 30021153]
4. Phosphorylation at Thr471 by CDK1 [PhosphoSite, SIGNOR; PMID 30021153]
5. Phosphorylation at Thr482 by CDK1 [PhosphoSite, SIGNOR; PMID 30021153]
6. Binding partners, no direction known: KRT15 [HPRD, HuRI, IntAct, SPIKE; PMID 16189514, 25416956, 16713569]; UBQLN4 [HPRD, SPIKE; PMID 16713569]

Intercellular roles and location: intracellular